A compound

## Properties
* Formula: C20H11N2O10S3. 3Na
* Exact mass: 603.9269
* Mol weight: 604.48

This compound is New coccine.
KEGG compound C20344
Also called: C.I. Acid red 18; Food red No.102

## Cross-references
* CAS: 51811-48-4
* PubChem: 163312082
